A lipid-related gene of Arabidopsis thaliana (LIPID MAPS Proteome Database).

EC Number: 3.1.1.3
Catalytic Activity: Triacylglycerol + H(2)O = diacylglycerol + a carboxylate.
Function: Triacylglycerol (TAG) lipase. May be involved for TAG storage breakdown during seed germination (By similarity). {ECO:0000250}.
Similarity: Belongs to the AB hydrolase superfamily. Lipase family. {ECO:0000305}.
Subcellular Location: Secreted {ECO:0000305}.
BioCyc pathways: triacylglycerol degradation
GO function: lipase activity (IDA); triglyceride lipase activity (IEA)
GO process: defense response to insect (IMP); lipid catabolic process (IEA)
GO component: extracellular region (IEA)
Domains: Alpha/Beta hydrolase fold; Alpha/beta hydrolase fold-1; Lipase, eukaryotic; Partial AB-hydrolase lipase domain

This is MPL1, Myzus persicae-induced lipase 1 (Arabidopsis thaliana).